Increased incidence of cardiovascular morbidity and mortality in the general population
Key event 1929, AOP-Wiki

Level of organisation: Population
Upstream events: Increased the early premature depolarizations during repolarization

Part of:
- Cardiac ion channels blockade  leading to  increased incidence of cardiovascular morbidity and mortality (AOP 519, as adverse outcome)